Glycerophospholipid metabolism in Escherichia coli DH1 (part 2 of 2)
Subsystem of iECDH1ME8569_1439, a genome-scale metabolic model of Escherichia coli DH1. It holds 248 reactions and 26 genes.
The model file names no subsystems; reactions are grouped by the subsystem or pathway that their identifiers have in BiGG, VMH, KEGG or MetaCyc, so a group may be only a fragment of its pathway.

- 2-Acyl-sn-glycero-3-phosphoglycerol (n-C18:1) + ATP + Octadecenoate (n-C18:1) → AMP + Phosphatidylglycerol (dioctadec-11-enoyl, n-C18:1) + Diphosphate in the cytosol. 2-acyl-glycerophospho-glycerol acyltransferase (n-C18:1), encoded by aas [ECDH1ME8569_2743].
- Applipoprotein + Phosphatidylethanolamine (dihexadecanoyl, n-C16:0) → 2-Acyl-sn-glycero-3-phosphoethanolamine (n-C16:0) + Lipoprotein in the periplasm. Apolipoprotein N-acyltransferase (phosphatidylethanolamine, periplasm), encoded by lnt [ECDH1ME8569_0626] and lpp [ECDH1ME8569_1621].
- Acetol cytosol + H+ + NADH → (R)-Propane-1,2-diol + NAD+ in the cytosol. Aldose reductase (acetol), encoded by gldA [ECDH1ME8569_3814].
- Sn-Glycero-3-phosphocholine + H2O → Choline + Glycerol 3-phosphate + H+ in the cytosol. Glycerophosphodiester phosphodiesterase (Glycerophosphocholine) (EC 3.1.4.46, 3.1.4.2), encoded by ugpQ [ECDH1ME8569_3326].
- Sn-Glycero-3-phosphocholine + H2O → Choline + Glycerol 3-phosphate + H+ in the periplasm. Glycerophosphodiester phosphodiesterase (Glycerophosphocholine) (EC 3.1.4.46, 3.1.4.2), encoded by glpQ [ECDH1ME8569_2174].
- Glycerophosphoserine + H2O → Glycerol 3-phosphate + H+ + L-Serine in the cytosol. Glycerophosphodiester phosphodiesterase (Glycerophosphoserine) (EC 3.1.4.46), encoded by ugpQ [ECDH1ME8569_3326].
- Glycerophosphoserine + H2O → Glycerol 3-phosphate + H+ + L-Serine in the periplasm. Glycerophosphodiester phosphodiesterase (Glycerophosphoserine) (EC 3.1.4.46), encoded by glpQ [ECDH1ME8569_2174].
- Sn-Glycero-3-phospho-1-inositol + H2O → Glycerol 3-phosphate + H+ + Myo-Inositol in the cytosol. Glycerophosphodiester phosphodiesterase (Glycerophosphoinositol) (EC 3.1.4.44), encoded by ugpQ [ECDH1ME8569_3326].
- Sn-Glycero-3-phospho-1-inositol + H2O → Glycerol 3-phosphate + H+ + Myo-Inositol in the periplasm. Glycerophosphodiester phosphodiesterase (Glycerophosphoinositol) (EC 3.1.4.44), encoded by glpQ [ECDH1ME8569_2174].
- 2-dodecanoyl-sn-glycerol 3-phosphate + H2O → Dodecanoate (n-C12:0) + Glycerol 3-phosphate + 2 H+ in the cytosol. Lysophospholipase L2 (2-acylglycerophosphotidate, n-C12:0) (EC 3.1.1.5), encoded by pldB [ECDH1ME8569_3704].
- 2-tetradecanoyl-sn-glycerol 3-phosphate + H2O → Glycerol 3-phosphate + 2 H+ + Tetradecanoate (n-C14:0) in the cytosol. Lysophospholipase L2 (2-acylglycerophosphotidate, n-C14:0) (EC 3.1.1.5), encoded by pldB [ECDH1ME8569_3704].
- 2-tetradec-7-enoyl-sn-glycerol 3-phosphate + H2O → Glycerol 3-phosphate + 2 H+ + Tetradecenoate (n-C14:1) in the cytosol. Lysophospholipase L2 (2-acylglycerophosphotidate, n-C14:1) (EC 3.1.1.5), encoded by pldB [ECDH1ME8569_3704].
- 2-hexadecanoyl-sn-glycerol 3-phosphate + H2O → Glycerol 3-phosphate + 2 H+ + Hexadecanoate (n-C16:0) in the cytosol. Lysophospholipase L2 (2-acylglycerophosphotidate, n-C16:0) (EC 3.1.1.5), encoded by pldB [ECDH1ME8569_3704].
- 2-hexadec-9-enoyl-sn-glycerol 3-phosphate + H2O → Glycerol 3-phosphate + 2 H+ + Hexadecenoate (n-C16:1) in the cytosol. Lysophospholipase L2 (2-acylglycerophosphotidate, n-C16:1), encoded by pldB [ECDH1ME8569_3704].
- 2-octadecanoyl-sn-glycerol 3-phosphate + H2O → Glycerol 3-phosphate + 2 H+ + Octadecanoate (n-C18:0) in the cytosol. Lysophospholipase L2 (2-acylglycerophosphotidate, n-C18:0) (EC 3.1.1.5), encoded by pldB [ECDH1ME8569_3704].
- 2-octadec-11-enoyl-sn-glycerol 3-phosphate + H2O → Glycerol 3-phosphate + 2 H+ + Octadecenoate (n-C18:1) in the cytosol. Lysophospholipase L2 (2-acylglycerophosphotidate, n-C18:1), encoded by pldB [ECDH1ME8569_3704].
- 2-Acyl-sn-glycero-3-phosphoethanolamine (n-C12:0) + H2O → Dodecanoate (n-C12:0) + Sn-Glycero-3-phosphoethanolamine + H+ in the cytosol. Lysophospholipase L2 (2-acylglycerophosphoethanolamine, n-C12:0), encoded by pldB [ECDH1ME8569_3704].
- 2-Acyl-sn-glycero-3-phosphoethanolamine (n-C14:0) + H2O → Sn-Glycero-3-phosphoethanolamine + H+ + Tetradecanoate (n-C14:0) in the cytosol. Lysophospholipase L2 (2-acylglycerophosphoethanolamine, n-C14:0), encoded by pldB [ECDH1ME8569_3704].
- 2-Acyl-sn-glycero-3-phosphoethanolamine (n-C14:1) + H2O → Sn-Glycero-3-phosphoethanolamine + H+ + Tetradecenoate (n-C14:1) in the cytosol. Lysophospholipase L2 (2-acylglycerophosphoethanolamine, n-C14:1), encoded by pldB [ECDH1ME8569_3704].
- 2-Acyl-sn-glycero-3-phosphoethanolamine (n-C16:0) + H2O → Sn-Glycero-3-phosphoethanolamine + H+ + Hexadecanoate (n-C16:0) in the cytosol. Lysophospholipase L2 (2-acylglycerophosphoethanolamine, n-C16:0) (EC 3.1.1.5), encoded by pldB [ECDH1ME8569_3704].
- 2-Acyl-sn-glycero-3-phosphoethanolamine (n-C16:1) + H2O → Sn-Glycero-3-phosphoethanolamine + H+ + Hexadecenoate (n-C16:1) in the cytosol. Lysophospholipase L2 (2-acylglycerophosphoethanolamine, n-C16:1), encoded by pldB [ECDH1ME8569_3704].
- 2-Acyl-sn-glycero-3-phosphoethanolamine (n-C18:0) + H2O → Sn-Glycero-3-phosphoethanolamine + H+ + Octadecanoate (n-C18:0) in the cytosol. Lysophospholipase L2 (2-acylglycerophosphoethanolamine, n-C18:0) (EC 3.1.1.5), encoded by pldB [ECDH1ME8569_3704].
- 2-Acyl-sn-glycero-3-phosphoethanolamine (n-C18:1) + H2O → Sn-Glycero-3-phosphoethanolamine + H+ + Octadecenoate (n-C18:1) in the cytosol. Lysophospholipase L2 (2-acylglycerophosphoethanolamine, n-C18:1), encoded by pldB [ECDH1ME8569_3704].
- 2-Acyl-sn-glycero-3-phosphoglycerol (n-C12:0) + H2O → Dodecanoate (n-C12:0) + Glycerophosphoglycerol + H+ in the cytosol. Lysophospholipase L2 (2-acylglycerophosphoglycerol, n-C12:0), encoded by pldB [ECDH1ME8569_3704].
- 2-Acyl-sn-glycero-3-phosphoglycerol (n-C14:0) + H2O → Glycerophosphoglycerol + H+ + Tetradecanoate (n-C14:0) in the cytosol. Lysophospholipase L2 (2-acylglycerophosphoglycerol, n-C14:0), encoded by pldB [ECDH1ME8569_3704].
- 2-Acyl-sn-glycero-3-phosphoglycerol (n-C14:1) + H2O → Glycerophosphoglycerol + H+ + Tetradecenoate (n-C14:1) in the cytosol. Lysophospholipase L2 (2-acylglycerophosphoglycerol, n-C14:1), encoded by pldB [ECDH1ME8569_3704].
- 2-Acyl-sn-glycero-3-phosphoglycerol (n-C16:0) + H2O → Glycerophosphoglycerol + H+ + Hexadecanoate (n-C16:0) in the cytosol. Lysophospholipase L2 (2-acylglycerophosphoglycerol, n-C16:0), encoded by pldB [ECDH1ME8569_3704].
- 2-Acyl-sn-glycero-3-phosphoglycerol (n-C16:1) + H2O → Glycerophosphoglycerol + H+ + Hexadecenoate (n-C16:1) in the cytosol. Lysophospholipase L2 (2-acylglycerophosphoglycerol, n-C16:1), encoded by pldB [ECDH1ME8569_3704].
- 2-Acyl-sn-glycero-3-phosphoglycerol (n-C18:0) + H2O → Glycerophosphoglycerol + H+ + Octadecanoate (n-C18:0) in the cytosol. Lysophospholipase L2 (2-acylglycerophosphoglycerol, n-C18:0), encoded by pldB [ECDH1ME8569_3704].
- 2-Acyl-sn-glycero-3-phosphoglycerol (n-C18:1) + H2O → Glycerophosphoglycerol + H+ + Octadecenoate (n-C18:1) in the cytosol. Lysophospholipase L2 (2-acylglycerophosphoglycerol, n-C18:1), encoded by pldB [ECDH1ME8569_3704].
- H2O + Phosphatidylglycerophosphate (didodecanoyl, n-C12:0) → Phosphatidylglycerol (didodecanoyl, n-C12:0) + Phosphate in the periplasm. Phosphatidylglycerol phosphate phosphatase (periplasm, n-C14:0) (EC 3.1.3.27), encoded by pgpA [ECDH1ME8569_0403] or pgpB [ECDH1ME8569_1219].
- 2 Phosphatidylglycerol (didodecanoyl, n-C12:0) ⇌ Cardiolipin (tetradodecanoyl, n-C12:0) + Glycerol in the periplasm. Cardiolipin synthase (periplasmic, n-C12:0), encoded by ybhO [ECDH1ME8569_0742] or cls [ECDH1ME8569_1189].
- Cardiolipin (tetradodecanoyl, n-C12:0) + H2O → H+ + 1,2-didodecanoyl-sn-glycerol 3-phosphate + Phosphatidylglycerol (didodecanoyl, n-C12:0) in the periplasm. Cardiolipin hydrolase (periplasm, n-C12:0), no gene assigned.
- H2O + 1,2-didodecanoyl-sn-glycerol 3-phosphate → 1,2-Diacyl-sn-glycerol (didodecanoyl, n-C12:0) + Phosphate in the periplasm. Phosphatidate phosphatase (periplasmic, n-C12:0), encoded by pgpB [ECDH1ME8569_1219].
- H2O + 1,2-didodecanoyl-sn-glycerol 3-phosphate → 2-dodecanoyl-sn-glycerol 3-phosphate + Dodecanoate (n-C12:0) in the periplasm. Phospholipase A1 (phosphatidate, n-C12:0) (periplasm) (EC 3.1.1.32), encoded by pldA [ECDH1ME8569_3700].
- H2O + 1,2-didodecanoyl-sn-glycerol 3-phosphate → 1-dodecanoyl-sn-glycerol 3-phosphate + Dodecanoate (n-C12:0) + H+ in the periplasm. Phospholipase A2 (phosphatidate, n-C12:0) (periplasm) (EC 3.1.1.4), encoded by pldA [ECDH1ME8569_3700].
- 1-dodecanoyl-sn-glycerol 3-phosphate + H2O → Dodecanoate (n-C12:0) + Glycerol 3-phosphate + H+ in the periplasm. Lysophospholipase L1 (2-acylglycerophosphotidate, n-C12:0) (periplasm) (EC 3.1.1.5), encoded by tesA [ECDH1ME8569_0478].
- H2O + Phosphatidylglycerol (didodecanoyl, n-C12:0) → 2-Acyl-sn-glycero-3-phosphoglycerol (n-C12:0) + Dodecanoate (n-C12:0) + H+ in the periplasm. Phospholipase A1 (phosphatidylglycerol, n-C12:0) (periplasm), encoded by pldA [ECDH1ME8569_3700].
- H2O + Phosphatidylglycerol (didodecanoyl, n-C12:0) → 1-Acyl-sn-glycero-3-phosphoglycerol (n-C12:0) + Dodecanoate (n-C12:0) + H+ in the periplasm. Phospholipase A2 (phosphatidylglycerol, n-C12:0) (periplasm), encoded by pldA [ECDH1ME8569_3700].
- 1-Acyl-sn-glycero-3-phosphoglycerol (n-C12:0) + H2O → Dodecanoate (n-C12:0) + Glycerophosphoglycerol + H+ in the periplasm. Lysophospholipase L1 (2-acylglycerophosphoglycerol, n-C12:0) (periplasm), encoded by tesA [ECDH1ME8569_0478].
- Glycerophosphoglycerol + H2O → Glycerol 3-phosphate + Glycerol + H+ in the periplasm. Glycerophosphodiester phosphodiesterase (Glycerophosphoglycerol) (EC 3.1.4.46), encoded by glpQ [ECDH1ME8569_2174].
- 2 Phosphatidylglycerol (ditetradecanoyl, n-C14:0) ⇌ Cardiolipin (tetratetradecanoyl, n-C14:0) + Glycerol in the periplasm. Cardiolipin synthase (periplasmic, n-C14:0), encoded by cls [ECDH1ME8569_1189] or ybhO [ECDH1ME8569_0742].
- Cardiolipin (tetratetradecanoyl, n-C14:0) + H2O → H+ + 1,2-ditetradecanoyl-sn-glycerol 3-phosphate + Phosphatidylglycerol (ditetradecanoyl, n-C14:0) in the periplasm. Cardiolipin hydrolase (periplasm, n-C14:0), no gene assigned.
- H2O + 1,2-ditetradecanoyl-sn-glycerol 3-phosphate → 1,2-Diacyl-sn-glycerol (ditetradecanoyl, n-C14:0) + Phosphate in the periplasm. Phosphatidate phosphatase (periplasmic, n-C14:0), encoded by pgpB [ECDH1ME8569_1219].
- H2O + 1,2-ditetradecanoyl-sn-glycerol 3-phosphate → 2-tetradecanoyl-sn-glycerol 3-phosphate + Tetradecanoate (n-C14:0) in the periplasm. Phospholipase A1 (phosphatidate, n-C14:0) (periplasm) (EC 3.1.1.32), encoded by pldA [ECDH1ME8569_3700].
- H2O + 1,2-ditetradecanoyl-sn-glycerol 3-phosphate → 1-tetradecanoyl-sn-glycerol 3-phosphate + H+ + Tetradecanoate (n-C14:0) in the periplasm. Phospholipase A2 (phosphatidate, n-C14:0) (periplasm) (EC 3.1.1.4), encoded by pldA [ECDH1ME8569_3700].
- 1-tetradecanoyl-sn-glycerol 3-phosphate + H2O → Glycerol 3-phosphate + H+ + Tetradecanoate (n-C14:0) in the periplasm. Lysophospholipase L1 (2-acylglycerophosphotidate, n-C14:0) (periplasm) (EC 3.1.1.5), encoded by tesA [ECDH1ME8569_0478].
- H2O + Phosphatidylglycerol (ditetradecanoyl, n-C14:0) → 2-Acyl-sn-glycero-3-phosphoglycerol (n-C14:0) + H+ + Tetradecanoate (n-C14:0) in the periplasm. Phospholipase A1 (phosphatidylglycerol, n-C14:0) (periplasm), encoded by pldA [ECDH1ME8569_3700].
- H2O + Phosphatidylglycerol (ditetradecanoyl, n-C14:0) → 1-Acyl-sn-glycero-3-phosphoglycerol (n-C14:0) + H+ + Tetradecanoate (n-C14:0) in the periplasm. Phospholipase A2 (phosphatidylglycerol, n-C14:0) (periplasm), encoded by pldA [ECDH1ME8569_3700].
- 1-Acyl-sn-glycero-3-phosphoglycerol (n-C14:0) + H2O → Glycerophosphoglycerol + H+ + Tetradecanoate (n-C14:0) in the periplasm. Lysophospholipase L1 (2-acylglycerophosphoglycerol, n-C14:0) (periplasm), encoded by tesA [ECDH1ME8569_0478].
- 2 Phosphatidylglycerol (ditetradec-7-enoyl, n-C14:1) ⇌ Cardiolipin (tetratetradec-7-enoyl, n-C14:1) + Glycerol in the periplasm. Cardiolipin synthase (periplasmic, n-C14:1), encoded by ybhO [ECDH1ME8569_0742] or cls [ECDH1ME8569_1189].
- Cardiolipin (tetratetradec-7-enoyl, n-C14:1) + H2O → H+ + 1,2-ditetradec-7-enoyl-sn-glycerol 3-phosphate + Phosphatidylglycerol (ditetradec-7-enoyl, n-C14:1) in the periplasm. Cardiolipin hydrolase (periplasm, n-C14:1), no gene assigned.
- H2O + 1,2-ditetradec-7-enoyl-sn-glycerol 3-phosphate → 1,2-Diacyl-sn-glycerol (ditetradec-7-enoyl, n-C14:1) + Phosphate in the periplasm. Phosphatidate phosphatase (periplasmic, n-C14:1), encoded by pgpB [ECDH1ME8569_1219].
- H2O + 1,2-ditetradec-7-enoyl-sn-glycerol 3-phosphate → 2-tetradec-7-enoyl-sn-glycerol 3-phosphate + Tetradecenoate (n-C14:1) in the periplasm. Phospholipase A1 (phosphatidate, n-C14:1) (periplasm) (EC 3.1.1.32), encoded by pldA [ECDH1ME8569_3700].
- H2O + 1,2-ditetradec-7-enoyl-sn-glycerol 3-phosphate → 1-tetradec-7-enoyl-sn-glycerol 3-phosphate + H+ + Tetradecenoate (n-C14:1) in the periplasm. Phospholipase A2 (phosphatidate, n-C14:1) (periplasm) (EC 3.1.1.4), encoded by pldA [ECDH1ME8569_3700].
- 1-tetradec-7-enoyl-sn-glycerol 3-phosphate + H2O → Glycerol 3-phosphate + H+ + Tetradecenoate (n-C14:1) in the periplasm. Lysophospholipase L1 (2-acylglycerophosphotidate, n-C14:1) (periplasm) (EC 3.1.1.5), encoded by tesA [ECDH1ME8569_0478].
- H2O + Phosphatidylglycerol (ditetradec-7-enoyl, n-C14:1) → 2-Acyl-sn-glycero-3-phosphoglycerol (n-C14:1) + H+ + Tetradecenoate (n-C14:1) in the periplasm. Phospholipase A1 (phosphatidylglycerol, n-C14:1) (periplasm), encoded by pldA [ECDH1ME8569_3700].
- H2O + Phosphatidylglycerol (ditetradec-7-enoyl, n-C14:1) → 1-Acyl-sn-glycero-3-phosphoglycerol (n-C14:1) + H+ + Tetradecenoate (n-C14:1) in the periplasm. Phospholipase A2 (phosphatidylglycerol, n-C14:1) (periplasm), encoded by pldA [ECDH1ME8569_3700].
- 1-Acyl-sn-glycero-3-phosphoglycerol (n-C14:1) + H2O → Glycerophosphoglycerol + H+ + Tetradecenoate (n-C14:1) in the periplasm. Lysophospholipase L1 (2-acylglycerophosphoglycerol, n-C14:1) (periplasm), encoded by tesA [ECDH1ME8569_0478].
- 2 Phosphatidylglycerol (dihexadecanoyl, n-C16:0) ⇌ Cardiolipin (tetrahexadecanoyl, n-C16:0) + Glycerol in the periplasm. Cardiolipin synthase (periplasmic, n-C16:0), encoded by ybhO [ECDH1ME8569_0742] or cls [ECDH1ME8569_1189].
- Cardiolipin (tetrahexadecanoyl, n-C16:0) + H2O → H+ + 1,2-dihexadecanoyl-sn-glycerol 3-phosphate + Phosphatidylglycerol (dihexadecanoyl, n-C16:0) in the periplasm. Cardiolipin hydrolase (periplasm, n-C16:0), no gene assigned.
- H2O + 1,2-dihexadecanoyl-sn-glycerol 3-phosphate → 1,2-Diacyl-sn-glycerol (dihexadecanoyl, n-C16:0) + Phosphate in the periplasm. Phosphatidate phosphatase (periplasmic, n-C16:0) (EC 3.1.3.4), encoded by pgpB [ECDH1ME8569_1219].
- H2O + 1,2-dihexadecanoyl-sn-glycerol 3-phosphate → 2-hexadecanoyl-sn-glycerol 3-phosphate + Hexadecanoate (n-C16:0) in the periplasm. Phospholipase A1 (phosphatidate, n-C16:0) (periplasm) (EC 3.1.1.32), encoded by pldA [ECDH1ME8569_3700].
- H2O + 1,2-dihexadecanoyl-sn-glycerol 3-phosphate → 1-hexadecanoyl-sn-glycerol 3-phosphate + H+ + Hexadecanoate (n-C16:0) in the periplasm. Phospholipase A2 (phosphatidate, n-C16:0) (periplasm) (EC 3.1.1.4), encoded by pldA [ECDH1ME8569_3700].
- 1-hexadecanoyl-sn-glycerol 3-phosphate + H2O → Glycerol 3-phosphate + H+ + Hexadecanoate (n-C16:0) in the periplasm. Lysophospholipase L1 (2-acylglycerophosphotidate, n-C16:0) (periplasm) (EC 3.1.1.5), encoded by tesA [ECDH1ME8569_0478].
- Applipoprotein + Phosphatidylglycerol (dihexadecanoyl, n-C16:0) → 2-Acyl-sn-glycero-3-phosphoglycerol (n-C16:0) + Lipoprotein in the periplasm. Apolipoprotein N-acyltransferase (phosphatidylglycerol, periplasm), encoded by lnt [ECDH1ME8569_0626] and lpp [ECDH1ME8569_1621].
- H2O + Phosphatidylglycerol (dihexadecanoyl, n-C16:0) → 2-Acyl-sn-glycero-3-phosphoglycerol (n-C16:0) + H+ + Hexadecanoate (n-C16:0) in the periplasm. Phospholipase A1 (phosphatidylglycerol, n-C16:0) (periplasm), encoded by pldA [ECDH1ME8569_3700].
- H2O + Phosphatidylglycerol (dihexadecanoyl, n-C16:0) → 1-Acyl-sn-glycero-3-phosphoglycerol (n-C16:0) + H+ + Hexadecanoate (n-C16:0) in the periplasm. Phospholipase A2 (phosphatidylglycerol, n-C16:0) (periplasm), encoded by pldA [ECDH1ME8569_3700].
- 1-Acyl-sn-glycero-3-phosphoglycerol (n-C16:0) + H2O → Glycerophosphoglycerol + H+ + Hexadecanoate (n-C16:0) in the periplasm. Lysophospholipase L1 (2-acylglycerophosphoglycerol, n-C16:0) (periplasm), encoded by tesA [ECDH1ME8569_0478].
- 2 Phosphatidylglycerol (dihexadec-9-enoyl, n-C16:1) ⇌ Cardiolipin (tetrahexadec-9-enoyl, n-C16:1) + Glycerol in the periplasm. Cardiolipin synthase (periplasmic, n-C16:1), encoded by cls [ECDH1ME8569_1189] or ybhO [ECDH1ME8569_0742].
- Cardiolipin (tetrahexadec-9-enoyl, n-C16:1) + H2O → H+ + 1,2-dihexadec-9-enoyl-sn-glycerol 3-phosphate + Phosphatidylglycerol (dihexadec-9-enoyl, n-C16:1) in the periplasm. Cardiolipin hydrolase (periplasm, n-C16:1), no gene assigned.
- H2O + 1,2-dihexadec-9-enoyl-sn-glycerol 3-phosphate → 1,2-Diacyl-sn-glycerol (dihexadec-9-enoyl, n-C16:1) + Phosphate in the periplasm. Phosphatidate phosphatase (periplasmic, n-C16:1), encoded by pgpB [ECDH1ME8569_1219].
- H2O + 1,2-dihexadec-9-enoyl-sn-glycerol 3-phosphate → 2-hexadec-9-enoyl-sn-glycerol 3-phosphate + Hexadecenoate (n-C16:1) in the periplasm. Phospholipase A1 (phosphatidate, n-C16:1) (periplasm), encoded by pldA [ECDH1ME8569_3700].
- H2O + 1,2-dihexadec-9-enoyl-sn-glycerol 3-phosphate → 1-hexadec-9-enoyl-sn-glycerol 3-phosphate + H+ + Hexadecenoate (n-C16:1) in the periplasm. Phospholipase A2 (phosphatidate, n-C16:1) (periplasm), encoded by pldA [ECDH1ME8569_3700].
- 1-hexadec-9-enoyl-sn-glycerol 3-phosphate + H2O → Glycerol 3-phosphate + H+ + Hexadecenoate (n-C16:1) in the periplasm. Lysophospholipase L1 (2-acylglycerophosphotidate, n-C16:1) (periplasm), encoded by tesA [ECDH1ME8569_0478].
- H2O + Phosphatidylglycerol (dihexadec-9-enoyl, n-C16:1) → 2-Acyl-sn-glycero-3-phosphoglycerol (n-C16:1) + H+ + Hexadecenoate (n-C16:1) in the periplasm. Phospholipase A1 (phosphatidylglycerol, n-C16:1) (periplasm), encoded by pldA [ECDH1ME8569_3700].
- H2O + Phosphatidylglycerol (dihexadec-9-enoyl, n-C16:1) → 1-Acyl-sn-glycero-3-phosphoglycerol (n-C16:1) + H+ + Hexadecenoate (n-C16:1) in the periplasm. Phospholipase A2 (phosphatidylglycerol, n-C16:1) (periplasm), encoded by pldA [ECDH1ME8569_3700].
- 1-Acyl-sn-glycero-3-phosphoglycerol (n-C16:1) + H2O → Glycerophosphoglycerol + H+ + Hexadecenoate (n-C16:1) in the periplasm. Lysophospholipase L1 (2-acylglycerophosphoglycerol, n-C16:1) (periplasm), encoded by tesA [ECDH1ME8569_0478].
- 2 Phosphatidylglycerol (dioctadecanoyl, n-C18:0) ⇌ Cardiolipin (tetraoctadecanoyl, n-C18:0) + Glycerol in the periplasm. Cardiolipin synthase (periplasmic, n-C18:0), encoded by ybhO [ECDH1ME8569_0742] or cls [ECDH1ME8569_1189].
- Cardiolipin (tetraoctadecanoyl, n-C18:0) + H2O → H+ + 1,2-dioctadecanoyl-sn-glycerol 3-phosphate + Phosphatidylglycerol (dioctadecanoyl, n-C18:0) in the periplasm. Cardiolipin hydrolase (periplasm, n-C18:0), no gene assigned.
- H2O + 1,2-dioctadecanoyl-sn-glycerol 3-phosphate → 1,2-Diacyl-sn-glycerol (dioctadecanoyl, n-C18:0) + Phosphate in the periplasm. Phosphatidate phosphatase (periplasmic, n-C18:0), encoded by pgpB [ECDH1ME8569_1219].
- H2O + 1,2-dioctadecanoyl-sn-glycerol 3-phosphate → 2-octadecanoyl-sn-glycerol 3-phosphate + Octadecanoate (n-C18:0) in the periplasm. Phospholipase A1 (phosphatidate, n-C18:0) (periplasm) (EC 3.1.1.32), encoded by pldA [ECDH1ME8569_3700].
- H2O + 1,2-dioctadecanoyl-sn-glycerol 3-phosphate → 1-octadecanoyl-sn-glycerol 3-phosphate + H+ + Octadecanoate (n-C18:0) in the periplasm. Phospholipase A2 (phosphatidate, n-C18:0) (periplasm) (EC 3.1.1.4), encoded by pldA [ECDH1ME8569_3700].
- 1-octadecanoyl-sn-glycerol 3-phosphate + H2O → Glycerol 3-phosphate + H+ + Octadecanoate (n-C18:0) in the periplasm. Lysophospholipase L1 (2-acylglycerophosphotidate, n-C18:0) (periplasm) (EC 3.1.1.5), encoded by tesA [ECDH1ME8569_0478].
- H2O + Phosphatidylglycerol (dioctadecanoyl, n-C18:0) → 2-Acyl-sn-glycero-3-phosphoglycerol (n-C18:0) + H+ + Octadecanoate (n-C18:0) in the periplasm. Phospholipase A1 (phosphatidylglycerol, n-C18:0) (periplasm), encoded by pldA [ECDH1ME8569_3700].
- H2O + Phosphatidylglycerol (dioctadecanoyl, n-C18:0) → 1-Acyl-sn-glycero-3-phosphoglycerol (n-C18:0) + H+ + Octadecanoate (n-C18:0) in the periplasm. Phospholipase A2 (phosphatidylglycerol, n-C18:0) (periplasm), encoded by pldA [ECDH1ME8569_3700].
- 1-Acyl-sn-glycero-3-phosphoglycerol (n-C18:0) + H2O → Glycerophosphoglycerol + H+ + Octadecanoate (n-C18:0) in the periplasm. Lysophospholipase L1 (2-acylglycerophosphoglycerol, n-C18:0) (periplasm), encoded by tesA [ECDH1ME8569_0478].
- 2 Phosphatidylglycerol (dioctadec-11-enoyl, n-C18:1) ⇌ Cardiolipin (tetraoctadec-11-enoyl, n-C18:1) + Glycerol in the periplasm. Cardiolipin synthase (periplasmic, n-C18:1), encoded by ybhO [ECDH1ME8569_0742] or cls [ECDH1ME8569_1189].
- Cardiolipin (tetraoctadec-11-enoyl, n-C18:1) + H2O → H+ + 1,2-dioctadec-11-enoyl-sn-glycerol 3-phosphate + Phosphatidylglycerol (dioctadec-11-enoyl, n-C18:1) in the periplasm. Cardiolipin hydrolase (periplasm, n-C18:1), no gene assigned.
- H2O + 1,2-dioctadec-11-enoyl-sn-glycerol 3-phosphate → 1,2-Diacyl-sn-glycerol (dioctadec-11-enoyl, n-C18:1) + Phosphate in the periplasm. Phosphatidate phosphatase (periplasmic, n-C18:1), encoded by pgpB [ECDH1ME8569_1219].
- H2O + 1,2-dioctadec-11-enoyl-sn-glycerol 3-phosphate → 2-octadec-11-enoyl-sn-glycerol 3-phosphate + Octadecenoate (n-C18:1) in the periplasm. Phospholipase A1 (phosphatidate, n-C18:1) (periplasm), encoded by pldA [ECDH1ME8569_3700].
- H2O + 1,2-dioctadec-11-enoyl-sn-glycerol 3-phosphate → 1-octadec-11-enoyl-sn-glycerol 3-phosphate + H+ + Octadecenoate (n-C18:1) in the periplasm. Phospholipase A2 (phosphatidate, n-C18:1) (periplasm), encoded by pldA [ECDH1ME8569_3700].
- 1-octadec-11-enoyl-sn-glycerol 3-phosphate + H2O → Glycerol 3-phosphate + H+ + Octadecenoate (n-C18:1) in the periplasm. Lysophospholipase L1 (2-acylglycerophosphotidate, n-C18:1) (periplasm), encoded by tesA [ECDH1ME8569_0478].
- H2O + Phosphatidylglycerol (dioctadec-11-enoyl, n-C18:1) → 2-Acyl-sn-glycero-3-phosphoglycerol (n-C18:1) + H+ + Octadecenoate (n-C18:1) in the periplasm. Phospholipase A1 (phosphatidylglycerol, n-C18:1) (periplasm), encoded by pldA [ECDH1ME8569_3700].
- H2O + Phosphatidylglycerol (dioctadec-11-enoyl, n-C18:1) → 1-Acyl-sn-glycero-3-phosphoglycerol (n-C18:1) + H+ + Octadecenoate (n-C18:1) in the periplasm. Phospholipase A2 (phosphatidylglycerol, n-C18:1) (periplasm), encoded by pldA [ECDH1ME8569_3700].
- 1-Acyl-sn-glycero-3-phosphoglycerol (n-C18:1) + H2O → Glycerophosphoglycerol + H+ + Octadecenoate (n-C18:1) in the periplasm. Lysophospholipase L1 (2-acylglycerophosphoglycerol, n-C18:1) (periplasm), encoded by tesA [ECDH1ME8569_0478].
- H2O + Phosphatidylglycerophosphate (ditetradecanoyl, n-C14:0) → Phosphatidylglycerol (ditetradecanoyl, n-C14:0) + Phosphate in the periplasm. Phosphatidylglycerol phosphate phosphatase (periplasm, n-C14:0), encoded by pgpA [ECDH1ME8569_0403] or pgpB [ECDH1ME8569_1219].
- H2O + Phosphatidylglycerophosphate (ditetradec-7-enoyl, n-C14:1) → Phosphatidylglycerol (ditetradec-7-enoyl, n-C14:1) + Phosphate in the periplasm. Phosphatidylglycerol phosphate phosphatase (periplasm, n-C14:1), encoded by pgpA [ECDH1ME8569_0403] or pgpB [ECDH1ME8569_1219].
- H2O + Phosphatidylglycerophosphate (dihexadecanoyl, n-C16:0) → Phosphatidylglycerol (dihexadecanoyl, n-C16:0) + Phosphate in the periplasm. Phosphatidylglycerol phosphate phosphatase (periplasm, n-C16:0) (EC 3.1.3.27), encoded by pgpA [ECDH1ME8569_0403] or pgpB [ECDH1ME8569_1219].
- H2O + Phosphatidylglycerophosphate (dihexadec-9-enoyl, n-C16:1) → Phosphatidylglycerol (dihexadec-9-enoyl, n-C16:1) + Phosphate in the periplasm. Phosphatidylglycerol phosphate phosphatase (periplasm, n-C16:1) (EC 3.1.3.27), encoded by pgpA [ECDH1ME8569_0403] or pgpB [ECDH1ME8569_1219].
- H2O + Phosphatidylglycerophosphate (dioctadecanoyl, n-C18:0) → Phosphatidylglycerol (dioctadecanoyl, n-C18:0) + Phosphate in the periplasm. Phosphatidylglycerol phosphate phosphatase (periplasm, n-C18:0) (EC 3.1.3.27), encoded by pgpA [ECDH1ME8569_0403] or pgpB [ECDH1ME8569_1219].
- H2O + Phosphatidylglycerophosphate (dioctadec-11-enoyl, n-C18:1) → Phosphatidylglycerol (dioctadec-11-enoyl, n-C18:1) + Phosphate in the periplasm. Phosphatidylglycerol phosphate phosphatase (periplasm, n-C18:1) (EC 3.1.3.27), encoded by pgpA [ECDH1ME8569_0403] or pgpB [ECDH1ME8569_1219].
- H2O + Phosphatidylethanolamine (didodecanoyl, n-C12:0) → 2-Acyl-sn-glycero-3-phosphoethanolamine (n-C12:0) + Dodecanoate (n-C12:0) + H+ in the periplasm. Phospholipase A1 (phosphatidylethanolamine, n-C12:0) (periplasm), encoded by pldA [ECDH1ME8569_3700].
- H2O + Phosphatidylethanolamine (ditetradecanoyl, n-C14:0) → 2-Acyl-sn-glycero-3-phosphoethanolamine (n-C14:0) + H+ + Tetradecanoate (n-C14:0) in the periplasm. Phospholipase A1 (phosphatidylethanolamine, n-C14:0) (periplasm), encoded by pldA [ECDH1ME8569_3700].
- H2O + Phosphatidylethanolamine (ditetradec-7-enoyl, n-C14:1) → 2-Acyl-sn-glycero-3-phosphoethanolamine (n-C14:1) + H+ + Tetradecenoate (n-C14:1) in the periplasm. Phospholipase A1 (phosphatidylethanolamine, n-C14:1) (periplasm), encoded by pldA [ECDH1ME8569_3700].
- H2O + Phosphatidylethanolamine (dihexadecanoyl, n-C16:0) → 2-Acyl-sn-glycero-3-phosphoethanolamine (n-C16:0) + H+ + Hexadecanoate (n-C16:0) in the periplasm. Phospholipase A1 (phosphatidylethanolamine, n-C16:0) (periplasm) (EC 3.1.1.32), encoded by pldA [ECDH1ME8569_3700].
- H2O + Phosphatidylethanolamine (dihexadec-9enoyl, n-C16:1) → 2-Acyl-sn-glycero-3-phosphoethanolamine (n-C16:1) + H+ + Hexadecenoate (n-C16:1) in the periplasm. Phospholipase A1 (phosphatidylethanolamine, n-C16:1) (periplasm), encoded by pldA [ECDH1ME8569_3700].
- H2O + Phosphatidylethanolamine (dioctadecanoyl, n-C18:0) → 2-Acyl-sn-glycero-3-phosphoethanolamine (n-C18:0) + H+ + Octadecanoate (n-C18:0) in the periplasm. Phospholipase A1 (phosphatidylethanolamine, n-C18:0) (periplasm) (EC 3.1.1.32), encoded by pldA [ECDH1ME8569_3700].
- H2O + Phosphatidylethanolamine (dioctadec-11-enoyl, n-C18:1) → 2-Acyl-sn-glycero-3-phosphoethanolamine (n-C18:1) + H+ + Octadecenoate (n-C18:1) in the periplasm. Phospholipase A1 (phosphatidylethanolamine, n-C18:1) (periplasm), encoded by pldA [ECDH1ME8569_3700].
- H2O + Phosphatidylethanolamine (didodecanoyl, n-C12:0) → 1-Acyl-sn-glycero-3-phosphoethanolamine (n-C12:0) + Dodecanoate (n-C12:0) + H+ in the periplasm. Phospholipase A2 (phosphatidylethanolamine, n-C12:0) (periplasm), encoded by pldA [ECDH1ME8569_3700].
- 1-Acyl-sn-glycero-3-phosphoethanolamine (n-C12:0) + H2O → Dodecanoate (n-C12:0) + Sn-Glycero-3-phosphoethanolamine + H+ in the periplasm. Lysophospholipase L1 (2-acylglycerophosphoethanolamine, n-C12:0) (periplasm), encoded by tesA [ECDH1ME8569_0478].
- Sn-Glycero-3-phosphoethanolamine + H2O → Ethanolamine + Glycerol 3-phosphate + H+ in the periplasm. Glycerophosphodiester phosphodiesterase (Glycerophosphoethanolamine) (EC 3.1.4.46, 3.1.4.2), encoded by glpQ [ECDH1ME8569_2174].
- H2O + Phosphatidylethanolamine (ditetradecanoyl, n-C14:0) → 1-Acyl-sn-glycero-3-phosphoethanolamine (n-C14:0) + H+ + Tetradecanoate (n-C14:0) in the periplasm. Phospholipase A2 (phosphatidylethanolamine, n-C14:0) (periplasm), encoded by pldA [ECDH1ME8569_3700].
- 1-Acyl-sn-glycero-3-phosphoethanolamine (n-C14:0) + H2O → Sn-Glycero-3-phosphoethanolamine + H+ + Tetradecanoate (n-C14:0) in the periplasm. Lysophospholipase L1 (2-acylglycerophosphoethanolamine, n-C14:0) (periplasm), encoded by tesA [ECDH1ME8569_0478].
- H2O + Phosphatidylethanolamine (ditetradec-7-enoyl, n-C14:1) → 1-Acyl-sn-glycero-3-phosphoethanolamine (n-C14:1) + H+ + Tetradecenoate (n-C14:1) in the periplasm. Phospholipase A2 (phosphatidylethanolamine, n-C14:1) (periplasm), encoded by pldA [ECDH1ME8569_3700].
- 1-Acyl-sn-glycero-3-phosphoethanolamine (n-C14:1) + H2O → Sn-Glycero-3-phosphoethanolamine + H+ + Tetradecenoate (n-C14:1) in the periplasm. Lysophospholipase L1 (2-acylglycerophosphoethanolamine, n-C14:1) (periplasm), encoded by tesA [ECDH1ME8569_0478].
- H2O + Phosphatidylethanolamine (dihexadecanoyl, n-C16:0) → 1-Acyl-sn-glycero-3-phosphoethanolamine (n-C16:0) + H+ + Hexadecanoate (n-C16:0) in the periplasm. Phospholipase A2 (phosphatidylethanolamine, n-C16:0) (periplasm), encoded by pldA [ECDH1ME8569_3700].
- 1-Acyl-sn-glycero-3-phosphoethanolamine (n-C16:0) + H2O → Sn-Glycero-3-phosphoethanolamine + H+ + Hexadecanoate (n-C16:0) in the periplasm. Lysophospholipase L1 (2-acylglycerophosphoethanolamine, n-C16:0) (periplasm), encoded by tesA [ECDH1ME8569_0478].
- H2O + Phosphatidylethanolamine (dihexadec-9enoyl, n-C16:1) → 1-Acyl-sn-glycero-3-phosphoethanolamine (n-C16:1) + H+ + Hexadecenoate (n-C16:1) in the periplasm. Phospholipase A2 (phosphatidylethanolamine, n-C16:1) (periplasm), encoded by pldA [ECDH1ME8569_3700].
- 1-Acyl-sn-glycero-3-phosphoethanolamine (n-C16:1) + H2O → Sn-Glycero-3-phosphoethanolamine + H+ + Hexadecenoate (n-C16:1) in the periplasm. Lysophospholipase L1 (2-acylglycerophosphoethanolamine, n-C16:1) (periplasm), encoded by tesA [ECDH1ME8569_0478].
- H2O + Phosphatidylethanolamine (dioctadecanoyl, n-C18:0) → 1-Acyl-sn-glycero-3-phosphoethanolamine (n-C18:0) + H+ + Octadecanoate (n-C18:0) in the periplasm. Phospholipase A2 (phosphatidylethanolamine, n-C18:0) (periplasm), encoded by pldA [ECDH1ME8569_3700].
- 1-Acyl-sn-glycero-3-phosphoethanolamine (n-C18:0) + H2O → Sn-Glycero-3-phosphoethanolamine + H+ + Octadecanoate (n-C18:0) in the periplasm. Lysophospholipase L1 (2-acylglycerophosphoethanolamine, n-C18:0) (periplasm), encoded by tesA [ECDH1ME8569_0478].
- H2O + Phosphatidylethanolamine (dioctadec-11-enoyl, n-C18:1) → 1-Acyl-sn-glycero-3-phosphoethanolamine (n-C18:1) + H+ + Octadecenoate (n-C18:1) in the periplasm. Phospholipase A2 (phosphatidylethanolamine, n-C18:1) (periplasm), encoded by pldA [ECDH1ME8569_3700].
- 1-Acyl-sn-glycero-3-phosphoethanolamine (n-C18:1) + H2O → Sn-Glycero-3-phosphoethanolamine + H+ + Octadecenoate (n-C18:1) in the periplasm. Lysophospholipase L1 (2-acylglycerophosphoethanolamine, n-C18:1) (periplasm), encoded by tesA [ECDH1ME8569_0478].